Reaction: H+ + NADPH + O2 + Palmitate <-> H2O + NADP+ + Hydroxylated hexadecanoate (SABIO-RK)
MetaNetX Reaction: MNXR130174

Bacillus cereus: unspecific monooxygenase (EC 1.14.14.1), CYP102A5 (Q81BF4). Source: Cloning, expression and characterization of a fast self-sufficient P450: CYP102A5 from Bacillus cereus (PMID 17945181).
  - O2 + NADPH + H+ + Palmitate => Hydroxylated hexadecanoate + H2O + NADP+; rate law Michaelis-Menten; recombinant; 22 °C; concentration(Palmitate) 0.0001 to 0.00025 M, kcat 9.833 ± 1.167 s^-1, concentration(NADPH) 0.00025 M, concentration(unknown compound) 1e-07 M, Km(Palmitate) 0.00023 ± 3.5e-05 M
Bacillus licheniformis: unspecific monooxygenase (EC 1.14.14.1), cypE (Q65GU6). Source: Cloning, expression and characterisation of CYP102A7, a self-sufficient P450 monooxygenase from Bacillus licheniformis (PMID 18483737).
  - NADPH + H+ + O2 + Palmitate => NADP+ + Hydroxylated hexadecanoate + H2O; rate law Michaelis-Menten; recombinant; pH 7.5; kcat 25.65 ± 0.8817 s^-1, concentration(unknown compound) 5e-08 to 1.5e-06 M, Km(Palmitate) 3.86e-05 ± 2.8e-06 M, Kd(Palmitate) 7e-07 ± 1e-07 M, concentration(Palmitate) 0 to 0.0003 M, concentration(NADPH) 0.00015 M